Statherin (gene STATH, UniProt P02808, HMDBP08013, locus 4q13.3)

Organism: Homo sapiens
Location: Secreted
General function: Involved in extracellular matrix constituent, lubricant
Specific function: Salivary protein that stabilizes saliva supersaturated with calcium salts by inhibiting the precipitation of calcium phosphate salts. It also modulates hydroxyapatite crystal formation on the tooth surface
Domains: Statherin (PF03875)

Associated metabolites:
Calcium

References:
PMID 14702039, PMID 15489334, PMID 3502720, PMID 3426601, PMID 2373369, PMID 838735, PMID 1663737, PMID 3476566, PMID 17313100